Pathway figure: Transcriptomics of Canine Inflammatory Mammary Cancer Treated with Empty Cowpea Mosaic Virus Implicates Neutrophils in Anti-Tumor Immunity
Paper: Transcriptomics of Canine Inflammatory Mammary Cancer Treated with Empty Cowpea Mosaic Virus Implicates Neutrophils in Anti-Tumor Immunity. Lucia Barreno, et al. Int J Mol Sci. 2023 Sep;24(18):14034. PMC10531449, F3
Candidate Homo sapiens genes, from OCR of the figure and alias matching: COIL, ELL, FADD, TAB2, TAB3, NEB, MAFK, TH, LCN2

Caption: IL-17 signaling pathway (cfa04657). Genes upregulated after treatment with eCPMV nanoparticles in IMC tumors are highlighted in red. KEGG IDs—official gene symbol equivalence: A20—TNFAIP3; IκBα—NFKBIA; COX2—PTGS2; TARC—CCL17.
